The Resistance to Homoserine/Threonine (RhtB) Family (TC 2.A.76)

Transporter Classification Database family. Class 2: Electrochemical Potential-driven Transporters; subclass 2.A: Porters (uniporters, symporters, antiporters). Superfamily: LysE Superfamily.

Hundreds of sequenced proteins, derived from Gram-negative and Gram-positive bacteria as well as archaea, comprise the RhtB family, but few of these proteins are functionally characterized (Vrljic et al., 1999). E. coli possesses five paralogues, and a large region of one of them (YahN of E. coli) exhibits significant sequence similiarity to YggA of E. coli, an established member of the LysE family (TC #2.A.75). The PSI-BLAST program groups the LysE family (TC# 2.A.75), the RhtB family and the CadD family (TC #2.A.77) together. These proteins are all of about the same size and apparent topology, further suggesting a common evolutionary origin.

The first two members of the RhtB family to be characterized functionally were the RhtB and RhtC permeases of E. coli (Aleshin et al., 1999; Zakataeva et al., 1999). YfiK of E. coli exports cysteine, O-acetylserine and azaserine (Franke et al., 2003). The YeaS (LeuE) homologue exports leucine and several other neutral, hydrophobic amino acids (Kutukova et al., 2005). Aleshin et al. (1999) present a partial alignment of recognized bacterial and archael members of the RhtB and LysE families, but not the CadD family. Vrljic et al. (1999) present phylogenetic trees for the original three families of the LysE superfamily (LysE, RhtB and CadD).

The transport reaction presumably catalyzed by members of the RhtB family is:

amino acid (in) + nH+ (out) ⇌ amino acid (out) + nH+ (in)